NADH:4-nitroquinoline-N-oxide oxidoreductase
KEGG reaction R04228

[Equation]
4-Nitroquinoline N-oxide + 2 NADH + 2 H+ <=> 4-Hydroxyaminoquinoline N-oxide + 2 NAD+ + H2O

[Compounds]
H2O (C00001, H2O)
NAD+ (C00003, C21H28N7O14P2)
NADH (C00004, C21H29N7O14P2)
H+ (C00080, H)
4-Nitroquinoline N-oxide (C03474, C9H6N2O3)
4-Hydroxyaminoquinoline N-oxide (C04050, C9H8N2O2)

[Substrate-product pairs]
NAD+ / NADH (RC00001)
4-Nitroquinoline N-oxide / 4-Hydroxyaminoquinoline N-oxide (RC00250)

[Enzymes]
nitroquinoline-N-oxide reductase (EC 1.7.1.9)

[Comment]
NADPH (see R04229)

[Cross-references]
RHEA: 22483
